Severe Sepsis
Organism: Homo sapiens
Source: DisGeNet, disease

Members (24):
ADM, ADORA2A, ADORA2B, ANGPT1, CASP3, CSF3, CXCR2, HMGB1, IFNA2, IFNG, IL10, LBP, LTA, MAPK1, MAPK3, MIF, MMP9, NOS2, NOS3, PROC, TGFB1, TGFBI, TLR4, TNF